MNXR192869: reaction in the MetaNetX namespace

Reaction: an L-alanyl-[ClbB polyketide synthase] (MNXM1133965) + myristoyl-D-asparaginyl-[ClbN polyketide synthase] (MNXM1134028) = myristoyl-D-asparaginyl-L-alanyl-[ClbB polyketide synthase] (MNXM1134024) + a holo [ClbN polyketide synthase] (MNXM1134229) + H(+) (MNXM1)
Mass and charge balanced.
Compounds:
- an L-alanyl-[ClbB polyketide synthase] (MNXM1133965; metacycM:Ala-ClbB-PKS), C17H31N4O9PS*2, charge 0, SMILES [*]N[C@@H](COP(=O)([O-])OCC(C)(C)[C@@H](O)C(=O)NCCC(=O)NCCSC(=O)[C@H](C)[NH3+])C([*])=O
- myristoyl-D-asparaginyl-[ClbN polyketide synthase] (MNXM1134028; metacycM:C14-Asn-ClbN-PKS), C32H57N5O11PS*2, charge -1, SMILES [*]N[C@@H](COP(=O)([O-])OCC(C)(C)[C@@H](O)C(=O)NCCC(=O)NCCSC(=O)[C@@H](CC(N)=O)NC(=O)CCCCCCCCCCCCC)C([*])=O
- myristoyl-D-asparaginyl-L-alanyl-[ClbB polyketide synthase] (MNXM1134024; metacycM:C14-Asn-Ala-ClbB-PKS), C35H62N6O12PS*2, charge -1, SMILES [*]N[C@@H](COP(=O)([O-])OCC(C)(C)[C@@H](O)C(=O)NCCC(=O)NCCSC(=O)[C@H](C)NC(=O)[C@@H](CC(N)=O)NC(=O)CCCCCCCCCCCCC)C([*])=O
- a holo [ClbN polyketide synthase] (MNXM1134229; metacycM:ClbN-PKS), C14H25N3O8PS*2, charge -1, SMILES [*]N[C@@H](COP(=O)([O-])OCC(C)(C)[C@@H](O)C(=O)NCCC(=O)NCCS)C([*])=O
- H(+) (MNXM1; mnx:PROTON), H, charge 1, SMILES [H+]

The same reaction in each source database:
- MetaCyc RXN-21107: myristoyl-D-asparaginyl-[ClbN polyketide synthase] + an L-alanyl-[ClbB polyketide synthase] => myristoyl-D-asparaginyl-L-alanyl-[ClbB polyketide synthase] + a holo [ClbN polyketide synthase] + H+
